rab11fip2 (ZFIN:ZDB-GENE-100727-5)
Organism: Danio rerio
Type: Gene Ontology causal activity model

Annotated activities:
- rab11fip2 acts causally upstream of or within neural crest cell migration [mutant phenotype: PMID 20463035]